Signaling by moderate kinase activity BRAF mutants

Organism: Homo sapiens
Source: Reactome R-HSA-6802946

Parent pathway: Oncogenic MAPK signaling

In addition to the highly prevalent and activating V600E BRAF mutations, numerous moderately activating and less common mutations have also been identified in human cancers (Forbes et al, 2015). Unlike the case for their highly activating counterparts, signaling through these mutant versions of BRAF depends both upon RAS binding and RAF dimerization (Wan et al, 2004; Freeman et al, 2013; Roring et al, 2012; reviewed in Lito et al, 2013; Lavoie and Therrien, 2015)
PMID: 23352452, 24202393, 25907612, 15035987, 22510884, 25355519

Steps in order:

(1) Moderate kinase activity BRAF mutants bind RAS:GTP
In addition to the prevalent and highly activating V600E mutation, a large number of rare, moderately activating BRAF mutations are also found in human cancers (Wan et al, 2004; Davies et al, 2002). Unlike the V600E mutant, these forms of BRAF require both RAS binding and dimerization to activate MAPK/ERK signaling (Wan et al, 2004; Freeman et al, 2013; reviewed in Lavoie and Therrien, 2015).
Equation: RAS:GTP [plasma membrane] + moderate kinase activity BRAF mutants [cytosol] → p21 RAS:GTP:moderate kinase activity BRAF mutants [plasma membrane]
Activated by: PHB (PHB1)(1-272) [cytosol]
Where:
  RAS:GTP = complex of GTP, RAS
  RAS = any of HRAS, KRAS, NRAS
  moderate kinase activity BRAF mutants = any of BRAF E586K, BRAF F595L, BRAF G464E, BRAF L597V, BRAF V600K, BRAF L505H, BRAF N581D, BRAF A246P, BRAF G464V, BRAF G466A, BRAF G466V, BRAF G469E, BRAF G469R, BRAF G469V, BRAF L597Q, BRAF L597R, BRAF N581S, BRAF T244P
  BRAF E586K: with O-phospho-L-serine at 446, O-phospho-L-serine at 729
  BRAF F595L: with O-phospho-L-serine at 446, O-phospho-L-serine at 729
  BRAF G464E: with O-phospho-L-serine at 446, O-phospho-L-serine at 729
  BRAF L597V: with O-phospho-L-serine at 446, O-phospho-L-serine at 729
  BRAF V600K: with O-phospho-L-serine at 446, O-phospho-L-serine at 729
  BRAF L505H: with O-phospho-L-serine at 446, O-phospho-L-serine at 729
  BRAF N581D: with O-phospho-L-serine at 446, O-phospho-L-serine at 729
  BRAF A246P: with O-phospho-L-serine at 446, O-phospho-L-serine at 729
  BRAF G464V: with O-phospho-L-serine at 446, O-phospho-L-serine at 729
  BRAF G466V: with O-phospho-L-serine at 446, O-phospho-L-serine at 729
  BRAF G469E: with O-phospho-L-serine at 446, O-phospho-L-serine at 729
  BRAF G469R: with O-phospho-L-serine at 446, O-phospho-L-serine at 729
  BRAF G469V: with O-phospho-L-serine at 446, O-phospho-L-serine at 729
  BRAF L597Q: with O-phospho-L-serine at 446, O-phospho-L-serine at 729
  BRAF L597R: with O-phospho-L-serine at 446, O-phospho-L-serine at 729
  BRAF N581S: with O-phospho-L-serine at 446, O-phospho-L-serine at 729
  BRAF T244P: with O-phospho-L-serine at 446, O-phospho-L-serine at 729
  p21 RAS:GTP:moderate kinase activity BRAF mutants = complex of RAS:GTP, moderate kinase activity BRAF mutants
PMID: 23352452, 25907612, 15035987, 12068308
Next: step 2, step 7

(2) RAF is phosphorylated downstream of moderate kinase activity BRAF mutants
Homo- or heterodimerization (with RAF1, also known as CRAF) downstream of moderate kinase activity BRAF mutants leads to phosphorylation and activation of the 'receiver' kinase. Unlike the case for the highly active V600E BRAF mutation, pathway activation downstream of moderately activated BRAF mutants depends both on RAS binding and on dimerization (Wan et al, 2004; Roring et al, 2012; Freeman et al, 2013; reviewed in Samatar and Poulikakos, 2014; Lavoie and Therrien, 2015)
Equation: RAS:GTP:moderate kinase activity BRAF mutants:RAF:YWHAB [plasma membrane] + 5 ATP [cytosol] → 5 ADP [cytosol] + RAS:GTP:moderate kinase activity BRAF mutants:p-RAF:YWHAB [plasma membrane]
Catalyst: RAF activating kinases [cytosol], protein serine/threonine/tyrosine kinase activity (EC 2.7.12.1)
Where:
  RAS:GTP:moderate kinase activity BRAF mutants:RAF:YWHAB = complex of RAS:GTP, moderate kinase activity BRAF mutants, 'receiver' RAF
  'receiver' RAF = any of moderate kinase activity BRAF mutants:YWHAB, p-S621 RAF1:YWHAB
  moderate kinase activity BRAF mutants:YWHAB = complex of moderate kinase activity BRAF mutants, YWHAB
  p-S621 RAF1:YWHAB = complex of p-S621-RAF1, YWHAB
  p-S621-RAF1: with O-phospho-L-serine at 621
  RAS:GTP:moderate kinase activity BRAF mutants:p-RAF:YWHAB = complex of RAS:GTP, phosphorylated RAFs:YWHAB, moderate kinase activity BRAF mutants
  phosphorylated RAFs:YWHAB = any of p-S338,Y341,T491,S494,S621 RAF1:YWHAB, phosphorylated moderate kinase activity BRAF mutants:YWHAB
  p-S338,Y341,T491,S494,S621 RAF1:YWHAB = complex of p-S338,Y341,T491,S494,S621 RAF1, YWHAB
  p-S338,Y341,T491,S494,S621 RAF1: with O-phospho-L-serine at 621, O4'-phospho-L-tyrosine at 341, O-phospho-L-serine at 338, O-phospho-L-threonine at 491, O-phospho-L-serine at 494
  phosphorylated moderate kinase activity BRAF mutants:YWHAB = complex of phosphorylated moderate kinase activity BRAF mutants, YWHAB
  phosphorylated moderate kinase activity BRAF mutants = any of p-BRAF E586K, p-BRAF F595L, p-BRAF G464E, p-BRAF L597V, p-BRAF V600K, p-BRAF L505H, p-BRAF N581D, p-BRAF A246P, p-BRAF G464V, p-BRAF G466A, p-BRAF G466V, p-BRAF G469E, p-BRAF G469R, p-BRAF G469V, p-BRAF L597Q, p-BRAF L597R, p-BRAF N581S, p-BRAF T244P
  p-BRAF E586K: with O-phospho-L-serine at 446, O-phospho-L-serine at 729, O-phospho-L-threonine at 599, O-phospho-L-serine at 602
  p-BRAF F595L: with O-phospho-L-serine at 446, O-phospho-L-serine at 729, O-phospho-L-threonine at 599, O-phospho-L-serine at 602
  p-BRAF G464E: with O-phospho-L-serine at 446, O-phospho-L-serine at 729, O-phospho-L-threonine at 599, O-phospho-L-serine at 602
  p-BRAF L597V: with O-phospho-L-serine at 446, O-phospho-L-serine at 729, O-phospho-L-threonine at 599, O-phospho-L-serine at 602
  p-BRAF V600K: with O-phospho-L-serine at 446, O-phospho-L-serine at 729, O-phospho-L-threonine at 599, O-phospho-L-serine at 602
  p-BRAF L505H: with O-phospho-L-serine at 446, O-phospho-L-serine at 729, O-phospho-L-threonine at 599, O-phospho-L-serine at 602
  p-BRAF N581D: with O-phospho-L-serine at 446, O-phospho-L-serine at 729, O-phospho-L-threonine at 599, O-phospho-L-serine at 602
  p-BRAF A246P: with O-phospho-L-serine at 446, O-phospho-L-serine at 729, O-phospho-L-serine at 602, O-phospho-L-threonine at 599
  p-BRAF G464V: with O-phospho-L-serine at 446, O-phospho-L-serine at 729, O-phospho-L-threonine at 599, O-phospho-L-serine at 602
  p-BRAF G466A: with O-phospho-L-serine at 446, O-phospho-L-serine at 729, O-phospho-L-threonine at 599, O-phospho-L-serine at 602
  p-BRAF G466V: with O-phospho-L-serine at 446, O-phospho-L-serine at 729, O-phospho-L-threonine at 599, O-phospho-L-serine at 602
  p-BRAF G469E: with O-phospho-L-serine at 446, O-phospho-L-serine at 729, O-phospho-L-threonine at 599, O-phospho-L-serine at 602
  p-BRAF G469R: with O-phospho-L-serine at 446, O-phospho-L-serine at 729, O-phospho-L-threonine at 599, O-phospho-L-serine at 602
  p-BRAF G469V: with O-phospho-L-serine at 446, O-phospho-L-serine at 729, O-phospho-L-threonine at 599, O-phospho-L-serine at 602
  p-BRAF L597Q: with O-phospho-L-serine at 446, O-phospho-L-serine at 729, O-phospho-L-threonine at 599, O-phospho-L-serine at 602
  p-BRAF L597R: with O-phospho-L-serine at 446, O-phospho-L-serine at 729, O-phospho-L-threonine at 599, O-phospho-L-serine at 602
  p-BRAF N581S: with O-phospho-L-serine at 446, O-phospho-L-serine at 729, O-phospho-L-threonine at 599, O-phospho-L-serine at 602
  p-BRAF T244P: with O-phospho-L-serine at 446, O-phospho-L-serine at 729, O-phospho-L-serine at 602, O-phospho-L-threonine at 599
  RAF activating kinases = any of p-S299,S302,T452,T455,S582 ARAF, p-S338,Y341,T491,S494,S621 RAF1, p-S446,T599,S602,S729 BRAF, MyrG-p-Y419-SRC, JAK2, p-2S MAP2K homo/heterodimers, p-T286-CaMKII dodecamer:CALM1:4xCa2+
  p-S299,S302,T452,T455,S582 ARAF: with O-phospho-L-serine at 582, O-phospho-L-serine at 299, O4'-phospho-L-tyrosine at 302, O-phospho-L-threonine at 452, O-phospho-L-threonine at 455
  p-S446,T599,S602,S729 BRAF: with O-phospho-L-serine at 446, O-phospho-L-serine at 729, O-phospho-L-threonine at 599, O-phospho-L-serine at 602
  MyrG-p-Y419-SRC: with N-myristoylglycine at 2, O4'-phospho-L-tyrosine at 419
  p-2S MAP2K homo/heterodimers = any of p-2S MAP2K1:p-2S MAPK2K2 heterodimer, p-S218,S222 MAP2K1 dimer, p-S222,S226 MAP2K2 dimer
  p-2S MAP2K1:p-2S MAPK2K2 heterodimer = complex of p-S218,S222-MAP2K1, p-S222,S226-MAP2K2
  p-S218,S222-MAP2K1: with O-phospho-L-serine at 218, O-phospho-L-serine at 222
  p-S222,S226-MAP2K2: with O-phospho-L-serine at 222, O-phospho-L-serine at 226
  p-S218,S222 MAP2K1 dimer = complex of 2 p-S218,S222-MAP2K1
  p-S222,S226 MAP2K2 dimer = complex of 2 p-S222,S226-MAP2K2
  p-T286-CaMKII dodecamer:CALM1:4xCa2+ = complex of 12 CALM1:4xCa2+, p-T286-CAMK2 dodecamer
  CALM1:4xCa2+ = complex of 4 Ca2+, CALM1
  p-T286-CAMK2 dodecamer = complex of 12 p-T286-CAMK2A,p-T287-CAMK2B,(p-T287-CAMK2D,p-T287-CAMK2G)
  p-T286-CAMK2A,p-T287-CAMK2B,(p-T287-CAMK2D,p-T287-CAMK2G) = any of p-T286-CAMK2A, p-T287-CAMK2B, p-T287-CAMK2D, p-T287-CAMK2G
  p-T286-CAMK2A: with O-phospho-L-threonine at 286
  p-T287-CAMK2B: with O-phospho-L-threonine at 287
  p-T287-CAMK2D: with O-phospho-L-threonine at 287
  p-T287-CAMK2G: with O-phospho-L-threonine at 287
PMID: 25435214, 25907612, 15035987, 19933846, 22510884
Next: step 3

(3) RAS:GTP:moderate kinase activity p-RAF complexes bind MAP2Ks and MAPKs
RAF dimerization and phosphorylation downstream of moderately activating BRAF mutations is associated with increased MAP2K and MAPK phosphorylation (Wan et al, 2004; Freeman et al, 2013; Roring et al, 2012; reviewed in Holderfield et al, 2014; Lavoie and Therrien, 2015). Although the interactions between oncogenic RAS or RAFs and downstream effectors hasn't been studied in detail, these disease pathways are presumed to recruit MAP2Ks and MAPKs in a scaffold-dependent manner similar to WT (reviewed in Matallanas et al, 2011).
Equation: MAP2K homo/heterodimers [cytosol] + RAF/MAPK scaffolds [cytosol] + RAS:GTP:moderate kinase activity BRAF mutants:p-RAF:YWHAB [plasma membrane] + MAPKs [cytosol] → RAS:GTP:moderate kinase activity p-RAF:MAP2Ks:MAPKs:scaffold proteins [plasma membrane]
Inhibited by: p21 RAS:GTP:activated RAF1 homo/heterodimer:PEBP1 [plasma membrane]
Where:
  MAP2K homo/heterodimers = any of MAP2K1 dimer, MAP2K1:MAPK2K2 heterodimer, MAP2K2 dimer
  MAP2K1 dimer = complex of 2 MAP2K1
  MAP2K1:MAPK2K2 heterodimer = complex of MAP2K1, MAP2K2
  MAP2K2 dimer = complex of 2 MAP2K2
  RAF/MAPK scaffolds = any of p-S311 KSR1:MARK3, KSR2, IQGAP1, CNKSR1, CNKSR2, ARRB1, ARRB2, Focal Adhesion/Focal contacts
  p-S311 KSR1:MARK3 = complex of p-S311 KSR1, MARK3
  p-S311 KSR1: with O-phospho-L-serine at 311
  Focal Adhesion/Focal contacts = complex of F-actin, Vinculin bound to alphaIIbbeta3
  Vinculin bound to alphaIIbbeta3 = complex of Vinculin bound to PIP2, Focal complex
  Vinculin bound to PIP2 = complex of VCL(1-1134), PIP2
  PIP2 = 1-phosphatidyl-1D-myo-inositol 4,5-bisphosphate(5-)
  Focal complex = complex of Integrin alphaIIb beta3 ECM ligands, Integrin binding divalent cations, Integrin alphaIIb beta3:p-Y530-SRC:CSK:Talin:RIAM complex
  Integrin alphaIIb beta3 ECM ligands = any of fibrin monomer, FN1(32-2477), VWF(23-763)
  fibrin monomer = complex of 2 FGA, 2 FGB, 2 FGG
  Integrin binding divalent cations = any of Ca2+, Mn2+, Mg2+
  Integrin alphaIIb beta3:p-Y530-SRC:CSK:Talin:RIAM complex = complex of Integrin alphaIIb beta3:p-Y530-SRC:CSK, Talin:RIAM complex
  Integrin alphaIIb beta3:p-Y530-SRC:CSK = complex of p-Y530-SRC:CSK, αIIbβ3
  p-Y530-SRC:CSK = complex of CSK, p(Y530)-SRC
  p(Y530)-SRC: with O4'-phospho-L-tyrosine at 530, N-myristoylglycine at 2
  αIIbβ3 = complex of ITGA2B(32-1039), ITGB3
  Talin:RIAM complex = complex of TLN1, Rap1-GTP:PIP2:RIAM
  Rap1-GTP:PIP2:RIAM = complex of PIP2, APBB1IP, RAP1:GTP
  RAP1:GTP = complex of RAP1, GTP
  RAP1 = any of RAP1A, RAP1B
  MAPKs = any of MAPK1, MAPK3
  RAS:GTP:moderate kinase activity p-RAF:MAP2Ks:MAPKs:scaffold proteins = complex of MAP2K homo/heterodimers, RAF/MAPK scaffolds, RAS:GTP:moderate kinase activity BRAF mutants:p-RAF:YWHAB, MAPKs
  p21 RAS:GTP:activated RAF1 homo/heterodimer:PEBP1 = complex of p21RAS:GTP:activated RAF1 homo/heterodimer, PEBP1
  p21RAS:GTP:activated RAF1 homo/heterodimer = complex of p-S338,Y341,T491,S494,S621 RAF1, YWHAB dimer, p21 RAS:GTP, 'activator' RAFs
  YWHAB dimer = complex of 2 YWHAB
  p21 RAS:GTP = complex of GTP, mature p21 RAS
  mature p21 RAS = any of S-Farn-Me-PalmS KRAS4A, S-Farn-Me PalmS NRAS, S-Farn-Me-2xPalmS HRAS, S-Farn-Me KRAS4B
  S-Farn-Me-PalmS KRAS4A: with S-farnesyl-L-cysteine methyl ester at 186, S-palmitoyl-L-cysteine at 180
  S-Farn-Me PalmS NRAS: with S-farnesyl-L-cysteine methyl ester at 186, S-palmitoyl-L-cysteine at 181
  S-Farn-Me-2xPalmS HRAS: with S-farnesyl-L-cysteine methyl ester at 186, S-palmitoyl-L-cysteine at 181, S-palmitoyl-L-cysteine at 184
  S-Farn-Me KRAS4B: with S-farnesyl-L-cysteine methyl ester at 185
  'activator' RAFs = any of p-S446,S729-BRAF, p-S299,S302,T452,T455,S582 ARAF, p-S338,Y341,T491,S494,S621 RAF1, p-S446,T599,S602,S729 BRAF, p-S311,Y602 KSR1
  p-S446,S729-BRAF: with O-phospho-L-serine at 446, O-phospho-L-serine at 729
  p-S311,Y602 KSR1: with O-phospho-L-serine at 311, O4'-phospho-L-tyrosine at 602
PMID: 23352452, 21779496, 25907612, 15035987, 22510884, 24957944
Next: step 4

(4) RAS:GTP:moderate kinase activity p-RAF complexes phosphorylate MAP2Ks
Recruitment of MAP2Ks and MAPKs downstream of moderately activated BRAF mutants leads to phosphorylation and activation of MAP2Ks, as in the WT pathway (Wan et al, 2004; Freeman et al, 2013; Roring et al, 2012; reviewed in Lavoie and Therrien, 2015).
Equation: RAS:GTP:moderate kinase activity p-RAF:MAP2Ks:MAPKs:scaffold proteins [plasma membrane] + 2 ATP [cytosol] → 2 ADP [cytosol] + RAS:GTP:moderate kinase activity p-RAF:p-2S MAP2Ks:MAPKs:scaffold proteins [plasma membrane]
Catalyst: RAS:GTP:moderate kinase activity p-RAF:MAP2Ks:MAPKs:scaffold proteins [plasma membrane], protein serine/threonine kinase activity (EC 2.7.11.-)
Where:
  RAS:GTP:moderate kinase activity p-RAF:p-2S MAP2Ks:MAPKs:scaffold proteins = complex of RAF/MAPK scaffolds, RAS:GTP:moderate kinase activity BRAF mutants:p-RAF:YWHAB, MAPKs, p-2S MAP2K homo/heterodimers
PMID: 23352452, 25907612, 15035987, 22510884
Next: step 5
Leads on, in another pathway, to: Activated MAP2Ks phosphorylate MAPKs downstream of inactive BRAF mutants (in Paradoxical activation of RAF signaling by kinase inactive BRAF)

(5) Activated MAP2Ks phosphorylate MAPKs downstream of moderate kinase activity BRAF mutants
MAPKs are phosphorylated downstream of moderately activated BRAF mutants in a MAP2K-dependent manner (Wan et al, 2004; Roring et al, 2012; Freeman et al, 2013; reviewed in Lavoie and Therrien, 2015).
Equation: RAS:GTP:moderate kinase activity p-RAF:p-2S MAP2Ks:MAPKs:scaffold proteins [plasma membrane] + 2 ATP [cytosol] → RAS:GTP:moderate kinase activity p-RAF:p-2S MAP2Ks:p-T,Y MAPKs:scaffold proteins [plasma membrane] + 2 ADP [cytosol]
Catalyst: RAS:GTP:moderate kinase activity p-RAF:p-2S MAP2Ks:MAPKs:scaffold proteins [plasma membrane], protein serine/threonine/tyrosine kinase activity (EC 2.7.12.1)
Where:
  RAS:GTP:moderate kinase activity p-RAF:p-2S MAP2Ks:p-T,Y MAPKs:scaffold proteins = complex of p-T,Y MAPKs, RAF/MAPK scaffolds, RAS:GTP:moderate kinase activity BRAF mutants:p-RAF:YWHAB, p-2S MAP2K homo/heterodimers
  p-T,Y MAPKs = any of p-T202,Y204-MAPK3, p-T185,Y187-MAPK1
  p-T202,Y204-MAPK3: with O-phospho-L-threonine at 202, O4'-phospho-L-tyrosine at 204
  p-T185,Y187-MAPK1: with O-phospho-L-threonine at 185, O4'-phospho-L-tyrosine at 187
PMID: 23352452, 25907612, 15035987, 22510884
Next: step 6

(6) Dissociation of moderate activity BRAF complexes
After phosphorylation by MAP2Ks, the scaffolded kinase complex assembled by moderately active BRAF mutants dissociates, as is the case for WT complexes (reviewed in Lavoie and Therrien et al, 2015).
Equation: RAS:GTP:moderate kinase activity p-RAF:p-2S MAP2Ks:p-T,Y MAPKs:scaffold proteins [plasma membrane] → p-T,Y MAPKs [cytosol] + RAF/MAPK scaffolds [cytosol] + RAS:GTP:moderate kinase activity BRAF mutants:p-RAF:YWHAB [plasma membrane] + p-2S MAP2K homo/heterodimers [cytosol]
PMID: 25907612

(7) Moderate kinase activity BRAF mutants:RAS:GTP homo/heterodimerize
In addition to the prevalent and highly activating V600E mutation, a large number of rare, moderately activating BRAF mutations are also found in human cancers (Wan et al, 2004; Davies et al, 2002). Unlike the V600E mutant, these forms of BRAF require both RAS binding and dimerization to activate MAPK/ERK signaling (Wan et al, 2004; Freeman et al, 2013; reviewed in Lavoie and Therrien, 2015).
Equation: p21 RAS:GTP:moderate kinase activity BRAF mutants [plasma membrane] + 'receiver' RAF [cytosol] → RAS:GTP:moderate kinase activity BRAF mutants:RAF:YWHAB [plasma membrane]
Activated by: MAP3K11 [cytosol]
Inhibited by: BRAP:KSR1:MARK3 [cytosol]
Where:
  BRAP:KSR1:MARK3 = complex of KSR1:MARK3, BRAP
  KSR1:MARK3 = complex of MARK3, KSR1
PMID: 23352452, 25907612, 15035987, 12068308

Members (43): APBB1IP, ARAF, ARRB1, ARRB2, BRAF, BRAP, CALM1, CAMK2A, CAMK2B, CAMK2D, CAMK2G, CNKSR1, CNKSR2, CSK, FGA, FGB, FGG, FN1, HRAS, IQGAP1, ITGA2B, ITGB3, JAK2, KRAS, KSR1, KSR2, MAP2K1, MAP2K2, MAP3K11, MAPK1, MAPK3, MARK3, NRAS, PEBP1, PHB1, RAF1, RAP1A, RAP1B, SRC, TLN1, VCL, VWF, YWHAB